# HPRT1 deficiency in purine salvage pathway
KEGG network element N01422, Homo sapiens
Type: Variant

## Definition
(Hypoxanthine,Guanine) // HPRT1*

## Steps
1) The mutant HPRT1* fails to act on (Hypoxanthine,Guanine).

## Variants
* 3251v1 (HPRT1*)  HPRT1 deficiency

## Metabolites
* Hypoxanthine (C00262)
* Guanine (C00242)

## Genes
* HPRT1; hypoxanthine phosphoribosyltransferase 1 (GeneID 3251)

## Network maps
* Purine salvage pathway (nt06027)

## Diseases
* Lesch-Nyhan syndrome (H00194)

## References
* Torres RJ and Puig JG. Hypoxanthine-guanine phosophoribosyltransferase (HPRT) deficiency: Lesch-Nyhan syndrome. Orphanet J Rare Dis 2:48 (2007) doi:10.1186/1750-1172-2-48
